Pathway figure: Dynamic Responses of Oil Palm Leaf and Root Metabolome to Phosphorus Deficiency
Paper: The Dynamic Responses of Oil Palm Leaf and Root Metabolome to Phosphorus Deficiency. Isiaka Ibrahim Muhammad, et al. Metabolites. 2021 Apr;11(4):217. PMC8066361, F6a

Caption: Metabolic changes in the pathway of oil palm root under phosphate stress. (A) Amino sugar and nucleotide metabolism. (B) Starch and sucrose metabolism. (C) Galactose metabolism. (D) Fructose and mannose metabolism.
